iJR904: Oxidative Phosphorylation
Organism: Escherichia coli str. K-12 substr. MG1655
38 reactions and 77 genes.

reaction | equation | compartment | EC | gene rule | PMID
CRNBTCT: Gamma-butyrobetainyl-CoA: carnitine CoA transferase | Gamma-butyrobetainyl-CoA + L-Carnitine <=> L-Carnitinyl-CoA + Gamma-butyrobetaine | cytosol | 2.8.3.21 | caiB | -
CRNCBCT: Crotonobetainyl-CoA: carnitine CoA transferase | L-Carnitine + Crotonobetainyl-CoA <=> L-Carnitinyl-CoA + Crotonobetaine | cytosol | 2.8.3.21 | caiB | -
CRNCDH: Carnityl-CoA dehydratse | L-Carnitinyl-CoA <=> Crotonobetainyl-CoA + H2O | cytosol | 4.2.1.149 | caiD | -
CYTBD: Cytochrome oxidase bd (ubiquinol-8: 2 protons) | 2 H+ [cytosol] + 0.5 O2 [cytosol] + Ubiquinol-8 [cytosol] => H2O [cytosol] + 2 H+ [extracellular space] + Ubiquinone-8 [cytosol] | several | - | cydA and cydB | -
CYTBO3: Cytochrome oxidase bo3 (ubiquinol-8: 2.5 protons) | 2.5 H+ [cytosol] + 0.5 O2 [cytosol] + Ubiquinol-8 [cytosol] => H2O [cytosol] + 2.5 H+ [extracellular space] + Ubiquinone-8 [cytosol] | several | - | cyoA and cyoB and cyoD and cyoC | -
ATPS4r: ATP synthase (four protons for one ATP) | ADP [cytosol] + 4 H+ [extracellular space] + Phosphate [cytosol] <=> ATP [cytosol] + H2O [cytosol] + 3 H+ [cytosol] | several | 3.6.3.14 | atpI and (atpE and atpF and atpB) and (atpH and atpA and atpD and atpG and atpC) | -
FDH2: Formate dehydrogenase (quinone-8: 2 protons) | Formate [cytosol] + 3 H+ [cytosol] + Ubiquinone-8 [cytosol] => CO2 [cytosol] + 2 H+ [extracellular space] + Ubiquinol-8 [cytosol] | several | 1.2.2.1 | (fdnI and fdnG and fdnH) or fdhF or (fdoI and fdoG and fdoH) | -
G3PD5: Glycerol-3-phosphate dehydrogenase (ubiquinone-8) | Glycerol 3-phosphate + Ubiquinone-8 => Dihydroxyacetone phosphate + Ubiquinol-8 | cytosol | - | (glpB and glpA and glpC) or glpD | -
GLCDe: Glucose dehydrogenase (ubiquinone-8 as acceptor) | D-Glucose [extracellular space] + H2O [extracellular space] + Ubiquinone-8 [cytosol] => D-Gluconate [extracellular space] + H+ [extracellular space] + Ubiquinol-8 [cytosol] | several | - | gcd | -
HYD1: Hydrogenase (ubiquinone-8: 2 protons) | Hydrogen [cytosol] + 2 H+ [cytosol] + Ubiquinone-8 [cytosol] => 2 H+ [extracellular space] + Ubiquinol-8 [cytosol] | several | - | (hyaC and hyaA and hyaB) or (hycE and hycC and hycB and hycD and hycF and hycG) or (hybC and hybO) | -
LDH_D2: D-lactate dehydrogenase | D-Lactate + Ubiquinone-8 => Pyruvate + Ubiquinol-8 | cytosol | - | dld | -
POX: Pyruvate oxidase | H2O + Pyruvate + Ubiquinone-8 => Acetate + CO2 + Ubiquinol-8 | cytosol | - | poxB | -
NADH5: NADH dehydrogenase (ubiquinone-8 ) | H+ + NADH + Ubiquinone-8 => NAD+ + Ubiquinol-8 | cytosol | - | ndh | -
NADH6: NADH dehydrogenase (ubiquinone-8 & 3.5 protons) | 4.5 H+ [cytosol] + NADH [cytosol] + Ubiquinone-8 [cytosol] => 3.5 H+ [extracellular space] + NAD+ [cytosol] + Ubiquinol-8 [cytosol] | several | 1.6.5.3 | nuoE and nuoF and nuoI and nuoB and nuoN and nuoG and nuoA and nuoH and nuoC and nuoM and nuoL and nuoJ and nuoK | -
NADTRHD: NAD transhydrogenase | NAD+ + NADPH => NADH + NADP+ | cytosol | 1.6.1.3, 1.6.1.2, 1.6.1.1 | (pntB and pntA) or sthA | -
NO3R1: Nitrate reductase (Ubiquinol-8) | 2 H+ [cytosol] + Nitrate [cytosol] + Ubiquinol-8 [cytosol] => H2O [cytosol] + 2 H+ [extracellular space] + Nitrite [cytosol] + Ubiquinone-8 [cytosol] | several | - | narH and narJ and narI and narG | -
NTRIR2x: Nitrite Reductase (NADH) | 5 H+ + 3 NADH + Nitrite => 2 H2O + 3 NAD+ + Ammonium | cytosol | 1.7.1.4, 1.7.1.15 | nirB and nirD | -
SUCD4: Succinate dehyrdogenase | FADH2 + Ubiquinone-8 <=> FAD + Ubiquinol-8 | cytosol | - | sdhD and sdhC and sdhA and sdhB | -
THD2: NAD(P) transhydrogenase | 2 H+ [extracellular space] + NADH [cytosol] + NADP+ [cytosol] => 2 H+ [cytosol] + NAD+ [cytosol] + NADPH [cytosol] | several | 1.6.1.1 | pntB and pntA | -
TRDR: Thioredoxin reductase (NADPH) | H+ + NADPH + Oxidized thioredoxin => NADP+ + Reduced thioredoxin | cytosol | 1.8.1.9, 1.6.4.5 | trxB | -
DMSOR1: Dimethyl sulfoxide reductase (Menaquinol 8) | Dimethyl sulfoxide + Menaquinol 8 => Dimethyl sulfide + H2O + Menaquinone 8 | cytosol | - | dmsA and dmsC and dmsB | -
FDH3: Formate Dehydrogenase (menaquinone-8: 2 protons) | Formate [cytosol] + 3 H+ [cytosol] + Menaquinone 8 [cytosol] => CO2 [cytosol] + 2 H+ [extracellular space] + Menaquinol 8 [cytosol] | several | 1.2.2.1 | (fdoI and fdoG and fdoH) or (fdnI and fdnG and fdnH) | -
DMSOR1e: Dimethyl sulfoxide reductase (Menaquinol 8) | Dimethyl sulfoxide [extracellular space] + Menaquinol 8 [cytosol] => Dimethyl sulfide [extracellular space] + H2O [extracellular space] + Menaquinone 8 [cytosol] | several | - | torY and torZ | -
G3PD6: Glycerol-3-phosphate dehydrogenase (menaquinone-8) | Glycerol 3-phosphate + Menaquinone 8 => Dihydroxyacetone phosphate + Menaquinol 8 | cytosol | - | glpB and glpA and glpC | -
NO3R2: Nitrate reductase (Menaquinol-8) | 2 H+ [cytosol] + Menaquinol 8 [cytosol] + Nitrate [cytosol] => H2O [cytosol] + 2 H+ [extracellular space] + Menaquinone 8 [cytosol] + Nitrite [cytosol] | several | - | narH and narJ and narI and narG | -
HYD2: Hydrogenase (menaquinone8: 2 protons) | Hydrogen [cytosol] + 2 H+ [cytosol] + Menaquinone 8 [cytosol] => 2 H+ [extracellular space] + Menaquinol 8 [cytosol] | several | - | (hybC and hybO) or (hyaC and hyaA and hyaB) | -
TMAOR1: Trimethylamine N-oxide reductase (menaquinol 8) | H+ + Menaquinol 8 + Trimethylamine N-oxide => H2O + Menaquinone 8 + Trimethylamine | cytosol | - | dmsA and dmsC and dmsB | -
NADH10: NADH dehydrogenase (menaquinone-8 & 0 protons) | H+ + Menaquinone 8 + NADH => Menaquinol 8 + NAD+ | cytosol | - | ndh | -
TMAOR1e: Trimethylamine N-oxide reductase (menaquinol 8) | H+ [extracellular space] + Menaquinol 8 [cytosol] + Trimethylamine N-oxide [extracellular space] => H2O [extracellular space] + Menaquinone 8 [cytosol] + Trimethylamine [extracellular space] | several | - | (torC and torA) or (torY and torZ) | -
NADH7: NADH dehydrogenase (menaquinone-8 & 2 protons) | 3 H+ [cytosol] + Menaquinone 8 [cytosol] + NADH [cytosol] => 2 H+ [extracellular space] + Menaquinol 8 [cytosol] + NAD+ [cytosol] | several | 1.6.5.3 | nuoE and nuoF and nuoI and nuoB and nuoN and nuoG and nuoA and nuoH and nuoC and nuoM and nuoL and nuoJ and nuoK | -
DMSOR2: Dimethyl sulfoxide reductase (Demethylmenaquinol 8) | 2-Demethylmenaquinol 8 + Dimethyl sulfoxide => 2-Demethylmenaquinone 8 + Dimethyl sulfide + H2O | cytosol | - | dmsA and dmsC and dmsB | -
G3PD7: Glycerol-3-phosphate dehydrogenase (demethylmenaquinone-8) | 2-Demethylmenaquinone 8 + Glycerol 3-phosphate => 2-Demethylmenaquinol 8 + Dihydroxyacetone phosphate | cytosol | 1.1.99.5 | glpB and glpA and glpC | -
DMSOR2e: Dimethyl sulfoxide reductase (Demethylmenaquinol 8) | 2-Demethylmenaquinol 8 [cytosol] + Dimethyl sulfoxide [extracellular space] => 2-Demethylmenaquinone 8 [cytosol] + Dimethyl sulfide [extracellular space] + H2O [extracellular space] | several | - | torY and torZ | -
HYD3: Hydrogenase (Demethylmenaquinone-8: 2 protons) | 2-Demethylmenaquinone 8 [cytosol] + Hydrogen [cytosol] + 2 H+ [cytosol] => 2-Demethylmenaquinol 8 [cytosol] + 2 H+ [extracellular space] | several | 1.18.99.1 | (hyaC and hyaA and hyaB) or (hybC and hybO) | -
TMAOR2: Trimethylamine N-oxide reductase (demethylmenaquinol 8) | 2-Demethylmenaquinol 8 + H+ + Trimethylamine N-oxide => 2-Demethylmenaquinone 8 + H2O + Trimethylamine | cytosol | - | dmsA and dmsC and dmsB | -
NADH8: NADH dehydrogenase (demethylmenaquinone-8 & 2.8 protons) | 2-Demethylmenaquinone 8 [cytosol] + 3.8 H+ [cytosol] + NADH [cytosol] => 2-Demethylmenaquinol 8 [cytosol] + 2.8 H+ [extracellular space] + NAD+ [cytosol] | several | 1.6.5.3 | nuoE and nuoF and nuoI and nuoB and nuoN and nuoG and nuoA and nuoH and nuoC and nuoM and nuoL and nuoJ and nuoK | -
TMAOR2e: Trimethylamine N-oxide reductase (demethylmenaquinol 8) | 2-Demethylmenaquinol 8 [cytosol] + H+ [extracellular space] + Trimethylamine N-oxide [extracellular space] => 2-Demethylmenaquinone 8 [cytosol] + H2O [extracellular space] + Trimethylamine [extracellular space] | several | - | (torC and torA) or (torY and torZ) | -
NADH9: NADH dehydrogenase (demethylmenaquinone-8 & 0 protons) | 2-Demethylmenaquinone 8 + H+ + NADH => 2-Demethylmenaquinol 8 + NAD+ | cytosol | - | ndh | -